Reaction: ATP + Gentamicin B <-> ADP + Gentamicin B phosphate (SABIO-RK)

Enterococcus faecalis: Phosphotransferases with an alcohol group as acceptor (EC 2.7.1), aacA-aphD (P0A0C2). Source: Prodigious substrate specificity of AAC(6')-APH(2''), an aminoglycoside antibiotic resistance determinant in enterococci and staphylococci (PMID 10021417).
  - Gentamicin B + ATP => Gentamicin B phosphate + ADP; rate law Substrate inhibition; recombinant; pH 8; kcat 0.65 ± 0.09 s^-1, concentration(unknown compound) 0.02 mg/ml, Km(Gentamicin B) 3.89e-05 ± 8.5e-06 M, concentration(ATP) 0.001 M, Ki(Gentamicin B) 0.000173 ± 4.9e-05 M, kcat/Km(Gentamicin B) 1.67e+04 M^-1 s^-1